A pathway in Mus musculus.

Steps of the pathway (the order is not curated; it follows the arrows of the diagram):
1. Tcirg1 leads to Ppp1r18
2. Ppp1r18 leads to Hlx
3. Hlx leads to Tyrobp
4. Tyrobp leads to Itgam
5. Tyrobp leads to Gpx1
6. Tyrobp leads to Pycard
7. Tyrobp leads to Cxcl16
8. Tyrobp leads to Adap2
9. Itgam leads to Samsn1
10. Itgam leads to Plek
11. Samsn1 leads to C3
12. C3 leads to Slc7a7
13. C3 leads to Ncf2
14. C3 leads to Gapt
15. C3 leads to Cd37
16. Slc7a7 leads to Gimap2
17. Slc7a7 leads to Rnase6
18. Slc7a7 leads to Hcls1
19. Slc7a7 leads to Il10ra
20. Gimap2 leads to Kcne3
21. Gimap2 leads to Sft2d2
22. Rnase6 leads to Il18
23. Il18 leads to Maf
24. Il18 leads to Lhfpl2
25. Il10ra leads to Tnfrsf1b
26. Il10ra leads to Rgs1
27. Cd37 leads to Sh2b3
28. Cd37 leads to Cytl1
29. Plek leads to Igsf6
30. Igsf6 leads to Tgfbr1
31. Igsf6 leads to Gal3st4
32. Pycard leads to Cd4
33. Pycard leads to Nrros
34. Pycard leads to Lyl1
35. Pycard leads to Lgals9c
36. Cd4 leads to Loxl3
37. Loxl3 leads to Cd84
38. Cd84 leads to Itgax
39. Cxcl16 leads to Npc2
40. Npc2 leads to Dpyd
41. Npc2 leads to Il13ra1
42. Il13ra1 leads to Stat5a
43. Il13ra1 leads to Capg
44. Il13ra1 leads to Abcc4
45. Stat5a leads to Elf4
46. Stat5a leads to Rps6ka1
47. Elf4 leads to Runx3
48. Elf4 leads to Zfp36l2
49. Elf4 leads to Creb3l2
50. Rps6ka1 leads to Spp1
51. Adap2 leads to Fkbp15
52. Adap2 leads to Tmem106a
53. Slc1a5 leads to Ppp1r18
54. Rbm47 leads to Bin2
55. Bin2 leads to Itgb2
56. Itgb2 leads to Tyrobp
57. Apbb1ip leads to Bin2
58. C1qc leads to Itgb2
59. Nckap1l leads to Tyrobp

Gene products (58): Tcirg1, Dpyd, Samsn1, Il13ra1, Gpx1, Itgam, Bin2, Ppp1r18, Igsf6, Pycard, Nckap1l, Slc1a5, Fkbp15, Npc2, Cxcl16, Tyrobp, Hlx, Cd4, Abcc4, Slc7a7, Rbm47, Apbb1ip, C1qc, Itgb2, Adap2, Tmem106a, Capg, Stat5a, Elf4, Rps6ka1, Spp1, Creb3l2, Zfp36l2, Runx3, Plek, Nrros, Lyl1, Loxl3, C3, Ncf2, Gapt, Cd37, Tgfbr1, Gal3st4, Cd84, Itgax, Rnase6, Hcls1, Il10ra, Sh2b3, Cytl1, Tnfrsf1b, Rgs1, Il18, Kcne3, Sft2d2, Maf, Lhfpl2

Pathway name: Tyrobp causal network in microglia
Mus musculus pathway, WikiPathways WP3625
Classified as: innate immune response pathway; Alzheimer's disease pathway; microglial cell

The direct and indirect causal inputs upstream and downstream of Tyrobp in microglial cells. Manually translated from human model from Zhang (Cell 2013) to mouse: Gimap2 and Lgals9 (light gray) have no mouse ortholog.

References:
- Zhang B et al. (2013) Integrated systems approach identifies genetic nodes and networks in late-onset Alzheimer's disease. Cell. PMID 23622250
- Ryu JK et al. (2018) Fibrin-targeting immunotherapy protects against neuroinflammation and neurodegeneration. Nat Immunol. PMID 30323343